Target: HLA-DQB2
Organism: Homo sapiens
Identifier: P05538
Protein name: HLA class II histocompatibility antigen, DQ beta 2 chain

Regulation collected from pathway and interaction resources:
RFX5 (DNA-binding protein RFX5) induces transcription of HLA-DQB2 [TRRUST, DoRothEA confidence D; PMID 11258423]
RFXANK (DNA-binding protein RFXANK) induces transcription of HLA-DQB2 [TRRUST; PMID 11258423]
RFXAP (Regulatory factor X-associated protein) induces transcription of HLA-DQB2 [TRRUST; PMID 11258423]

Intercellular roles and location: cell surface, intracellular, ligand, plasma membrane, plasma membrane transmembrane, transmembrane